Curated chemical-gene interactions, Comparative Toxicogenomics Database
Organism: Homo sapiens

The compound results in increased expression of mRNA:
- AKR1C1, CYP1A1, CYP1A2, CYP1B1, NQO1 (PMID 17253728)

The compound results in decreased expression of mRNA:
- GSTM1 (PMID 17253728)

Compound: benzotriphenylene (MeSH C006710)
